Reaction: 2-Oxobutyrate + Histidine <-> Aminobutyrate + Ketoacid (SABIO-RK)

Aedes aegypti: kynurenine---oxoglutarate transaminase (EC 2.6.1.7), KAT (Q95VY4). Source: Cysteine and keto acids modulate mosquito kynurenine aminotransferase catalyzed kynurenic acid production (PMID 15556614).
  - 2-Oxobutyrate + Histidine => Aminobutyrate + Ketoacid; rate law Michaelis-Menten; recombinant; pH 8.5, 45 °C; concentration(Histidine) 0.0004 to 0.1 M, kcat/Km(Histidine) 1867 M^-1 s^-1, concentration(unknown compound) 0.04 mg/ml, kcat 2.8 ± 0.1667 s^-1, Km(Histidine) 0.0015 ± 0.0003 M, concentration(2-Oxobutyrate) 0.01 M